Receptor: Cntnap2
Organism: Mus musculus
Protein name: Contactin-associated protein-like 2

Ligands in cell-cell communication lists:
1. Cntn2 (Contactin-2): listed by Baccin 2020, Cain 2020, ConnectomeDB2025, NicheNet v1, Skelly 2018; inferred from the human pair; membrane ligand; curators' verdict: not expressed; PMID 27621318, 12975355
2. Cntn1 (Contactin-1): listed by NicheNet v1; predicted